Natural Products in the Treatment of Neuroinflammation at Microglia: Recent Trend and Features
Natural Products in the Treatment of Neuroinflammation at Microglia: Recent Trend and Features. Chi-Su Yoon, et al. Cells. 2025 Apr;14(8). PMC12026008, F2

Main neuroinflammation signaling pathway in microglia cells

Candidate Homo sapiens genes, from OCR of the figure and alias matching: TLR4, MTOR, KEAP1
